Ligand: Dl
Organism: Drosophila melanogaster

Receptors in cell-cell communication lists:
N (Neurogenic locus Notch protein): listed by FlyPhoneDB; NOTCH signaling pathway